Pggt1b, protein geranylgeranyltransferase type I, beta subunit (Rattus norvegicus)

Lipid-related gene in the LIPID MAPS Proteome Database (LMP012768). Gene ID 81746. UniProt P53610.

Alternate names: geranylgeranyl transferase type-1 subunit beta; GGTase-I-beta; geranylgeranyltransferase type 1 beta; geranylgeranyltransferase type I (GGTase-I); geranylgeranyl transferase type I subunit beta; type I protein geranyl-geranyltransferase subunit beta;
Map Location: 18q11
EC Number: 2.5.1.59
Summary: catalyzes the transfer of a geranylgeranyl group to the cysteine residue of proteins containing a carboxyl-terminal CAAX where X is preferably leucine [RGD, Feb 2006]
Catalytic Activity: Geranylgeranyl diphosphate + protein-cysteine = S-geranylgeranyl-protein + diphosphate
Cofactor: Name=Zn(2+); Xref=ChEBI:CHEBI:29105; Evidence={ECO:0000269 PubMed:14609943, ECO:0000269 PubMed:15248757, ECO:0000269 PubMed:15451670}; Note=Binds 1 zinc ion per subunit. {ECO:0000269 PubMed:14609943, ECO:0000269 PubMed:15248757, ECO:0000269 PubMed:15451670};
Function: Catalyzes the transfer of a geranylgeranyl moiety from geranylgeranyl diphosphate to a cysteine at the fourth position from the C-terminus of proteins with the C-terminal sequence Cys- aliphatic-aliphatic-X. Known substrates include RAC1, RAC2, RAP1A and RAP1B
Similarity: Belongs to the protein prenyltransferase subunit beta family
Similarity: Contains 4 PFTB repeats
Subunit: Heterodimer of FNTA and PGGT1B. PGGT1B mediates interaction with substrate peptides. {ECO:0000269 PubMed:14609943, ECO:0000269 PubMed:15248757, ECO:0000269 PubMed:15451670}.
GO function: CAAX-protein geranylgeranyltransferase activity (IDA); protein geranylgeranyltransferase activity (ISS); zinc ion binding (IDA)
GO process: negative regulation of nitric-oxide synthase biosynthetic process (IMP); positive regulation of cell cycle (IMP); positive regulation of cell proliferation (IMP); protein geranylgeranylation (IDA); response to cytokine (IMP)
GO component: CAAX-protein geranylgeranyltransferase complex (IDA)
Domains: Prenyltransferase/squalene oxidase; Terpenoid cyclases/protein prenyltransferase alpha-alpha toroid